Reaction: (9Z)-octadecenoate + Mag hs 16 0 = Diacylglycerol (homo sapiens, C16:0, C18:1) cytosol + H2O
Not balanced or not checked.
Compounds:
- (9Z)-octadecenoate (MNXM1364393; chebi:30823), C18H33O2, charge -1, SMILES CCCCCCCC/C=C\CCCCCCCC(=O)[O-]
- Mag hs 16 0 (MNXM146410; biggM:mag_hs_16_0)
- Diacylglycerol (homo sapiens, C16:0, C18:1) cytosol (MNXM145898; biggM:dag_hs_16_0_18_1)
- H2O (WATER; mnx:WATER), H2O, charge 0, SMILES [H]O[H]

The same reaction in each source database:
- BiGG: H+ + Octadecenoate (n-C18:1) + Mag hs 16 0[c] = H2O H2O + Diacylglycerol (homo sapiens, C16:0, C18:1) cytosol

Names: LPS2 16 0 18 1

Source identifiers: BiGG LPS2_16_0_18_1
MetaNetX MNXR101206
